A compound

## Properties
- Formula: C7H13NO3
- Exact mass: 159.0895
- Mol weight: 159.18

## Reactions
- this compound <=> Turicine (R11630, EC 5.1.1.22)

The compound described above: (-)-Betonicine
KEGG compound C08269
Also called: Betonicine; trans-4-Hydroxy-L-proline betaine

## Cross-references
- CAS: 515-25-3
- PubChem: 10468
- ChEBI: 85533
- KNApSAcK: C00001345
- PDB-CCD: 0XW[PDBj]
- J-GLOBAL: J6.292H
